Organism: Homo sapiens

Ligands in cell-cell communication lists:
- INHBA (Inhibin beta A chain): listed by Baccin 2019 (via LIANA), CellCall (via LIANA), CellTalkDB, ConnectomeDB2025, EMBRACE (via LIANA), Guide to Pharmacology (via LIANA), HPMR (via LIANA), LRdb, NicheNet v1, NicheNet v2, OmniPath ligrecextra, Pavlicev 2017, Qiao 2014, Ramilowski 2015, Raredon 2019, connectomeDB2020, iTALK; secreted ligand; literature supported; stimulation; TGFB; PMID 8167568, 8397373, 15196700, 32515349, 9605406, 7890768, 22267736, 16189514, 35005539
- INHBB (Inhibin beta B chain): listed by Baccin 2019 (via LIANA), CellCall (via LIANA), CellTalkDB, ConnectomeDB2025, EMBRACE (via LIANA), Guide to Pharmacology (via LIANA), LRdb, NicheNet v1, NicheNet v2, OmniPath ligrecextra, Pavlicev 2017, Qiao 2014, Ramilowski 2015, connectomeDB2020, iTALK; secreted ligand; literature supported; stimulation; PMID 11266516, 15196700, 12032389
- GDF11 (Growth/differentiation factor 11): listed by Baccin 2019 (via LIANA), CellTalkDB, ConnectomeDB2025, EMBRACE (via LIANA), LRdb, NicheNet v1, NicheNet v2, OmniPath ligrecextra, Qiao 2014, Ramilowski 2015, connectomeDB2020, iTALK; secreted ligand; literature supported; stimulation; PMID 12414726
- INHBC (Inhibin beta C chain): listed by Baccin 2019 (via LIANA), CellCall (via LIANA), CellTalkDB, EMBRACE (via LIANA), LRdb, NicheNet v1, NicheNet v2, OmniPath ligrecextra, Pavlicev 2017, Qiao 2014, Ramilowski 2015, iTALK; literature supported; stimulation; PMID 26198319, 32196115, 12651901
- NODAL (Nodal homolog): listed by Baccin 2019 (via LIANA), CellCall (via LIANA), CellTalkDB, ConnectomeDB2025, EMBRACE (via LIANA), LRdb, NicheNet v1, NicheNet v2, OmniPath ligrecextra, Ramilowski 2015, connectomeDB2020, iTALK; secreted ligand; inferred from the human pair; literature supported; stimulation; PMID 11952836, 11485994, 19874624
- TDGF1: listed by CellTalkDB, Cellinker (via LIANA), LIANA consensus, LRdb, NicheNet v1, NicheNet v2, Qiao 2014, Ramilowski 2015, connectomeDB2020, iTALK; secreted ligand; literature supported; predicted; growth factor; PMID 11909953
- GDF10 (Growth/differentiation factor 10): listed by CellTalkDB, ConnectomeDB2025, EMBRACE (via LIANA), Guide to Pharmacology (via LIANA), LRdb, NicheNet v2, OmniPath ligrecextra, Ramilowski 2015, iTALK; inferred from the human pair; putative; stimulation; PMID 22155034
- INHA (Inhibin alpha chain): listed by EMBRACE (via LIANA), Guide to Pharmacology (via LIANA), NicheNet v1, NicheNet v2, OmniPath ligrecextra, Pavlicev 2017, Ramilowski 2015, iTALK; putative; stimulation
- GDF1 (Embryonic growth/differentiation factor 1): listed by CellTalkDB, ConnectomeDB2025, Guide to Pharmacology (via LIANA), LRdb, NicheNet v1, NicheNet v2, OmniPath ligrecextra; inferred from the human pair; predicted; stimulation; PMID 32196115, 17936261
- INHBE (Inhibin beta E chain): listed by ConnectomeDB2025, EMBRACE (via LIANA), NicheNet v1, NicheNet v2, OmniPath ligrecextra, Ramilowski 2015, iTALK; inferred from the human pair; putative; stimulation; PMID 9748228
- LEFTY1 (Left-right determination factor 1): listed by CellTalkDB, LIANA consensus, LRdb, NicheNet v1, NicheNet v2, OmniPath ligrecextra; predicted; PMID 32196115
- LEFTY2 (Left-right determination factor 2): listed by CellTalkDB, LIANA consensus, LRdb, NicheNet v1, NicheNet v2, OmniPath ligrecextra; predicted; PMID 32196115
- CFC1 (Cryptic protein): listed by CellTalkDB, LIANA consensus, LRdb, NicheNet v2, OmniPath ligrecextra; PMID 32196115
- GDF3 (Growth/differentiation factor 3): listed by ConnectomeDB2025, Guide to Pharmacology (via LIANA), NicheNet v2, OmniPath ligrecextra; inferred from the human pair; stimulation; PMID 17936261
- GDF9 (Growth/differentiation factor 9): listed by Guide to Pharmacology (via LIANA), NicheNet v2, OmniPath ligrecextra; stimulation
- MSTN (Growth/differentiation factor 8): listed by ConnectomeDB2025, NicheNet v1, NicheNet v2; predicted; PMID 14517293
- BMP3 (Bone morphogenetic protein 3): listed by Cellinker (via LIANA), NicheNet v2
- BMP7 (Bone morphogenetic protein 7): listed by Cellinker (via LIANA), LIANA consensus
- CRIPTO (Protein Cripto): listed by ConnectomeDB2025, OmniPath ligrecextra; stimulation; PMID 11485994, 11909953, 19035567, 28126904, 19874624
- GDF7 (Growth/differentiation factor 7): listed by Guide to Pharmacology (via LIANA), OmniPath ligrecextra; stimulation
- IGSF1 (Immunoglobulin superfamily member 1): listed by Cellinker (via LIANA), LIANA consensus
- Adenosine triphosphate: listed by MetaLinksDB; metabolite binding; score 900
- NTN1 (Netrin-1): listed by NicheNet v1; predicted
- NTN3 (Netrin-3): listed by NicheNet v1; predicted
- TGFB2 (Transforming growth factor beta-2 proprotein): listed by NicheNet v2

Receptor: ACVR1B
Protein name: Activin receptor type-1B